GEMIN2 (survival of motor neuron protein interacting protein 1)
Signalling relations curated in SPIKE. Organism: Homo sapiens.

Interacts with: DDX20 (Y2H) [PMID 17145710]; SMYD2 (Y2H) [PMID 17145710, 17353931]; SMN2 (Y2H) [PMID 9323129]; SMN1 (Y2H) [PMID 17145710]; SRSF3 (IP) [PMID 16713569]; SRSF2 (IP) [PMID 16713569]; U2AF2 (IP) [PMID 16713569]; RNPS1 (Y2H) [PMID 17145710, 17353931]